Curated chemical-gene interactions, Comparative Toxicogenomics Database
Organism: Rattus norvegicus

The compound results in increased expression of mRNA:
- Ache, Prima1 (PMID 27019979)
- Atp5f1a, Uqcrc2 (PMID 36436616)

Interactions in context:
- the compound results in increased expression of and results in increased activity of ACHE protein (PMID 27019979)
- the compound inhibits the reaction [Glycation End Products, Advanced results in increased expression of AGER protein] (PMID 36195188)
- the compound inhibits the reaction [Glycation End Products, Advanced results in increased expression of APP protein] (PMID 36195188)
- the compound inhibits the reaction [triptolide results in decreased expression of ATP5F1A mRNA] (PMID 36436616)
- NRF1 protein affects the reaction [the compound inhibits the reaction [triptolide results in decreased expression of ATP5F1A mRNA]] (PMID 36436616)
- NRF1 protein affects the reaction [the compound inhibits the reaction [triptolide results in decreased expression of ATP5F1A protein]] (PMID 36436616)
- SR18292 inhibits the reaction [the compound inhibits the reaction [triptolide results in decreased expression of ATP5F1A mRNA]] (PMID 36436616)
- the compound inhibits the reaction [Glycation End Products, Advanced results in increased expression of BACE1 protein] (PMID 36195188)
- the compound inhibits the reaction [Glycation End Products, Advanced results in increased expression of CASP3 protein] (PMID 36195188)
- the compound inhibits the reaction [Glycation End Products, Advanced results in decreased phosphorylation of GSK3B protein] (PMID 36195188)
- the compound inhibits the reaction [[Dietary Fats co-treated with Streptozocin] results in increased expression of IL1B protein] (PMID 31726037)
- the compound inhibits the reaction [[Dietary Fats co-treated with Streptozocin] results in increased expression of IL1RL1 mRNA] (PMID 31726037)
- the compound inhibits the reaction [[Dietary Fats co-treated with Streptozocin] results in increased expression of IL33 mRNA] (PMID 31726037)
- the compound inhibits the reaction [[Dietary Fats co-treated with Streptozocin] results in increased expression of IL33 protein] (PMID 31726037)
- the compound inhibits the reaction [[Dietary Fats co-treated with Streptozocin] results in increased expression of IL6 protein] (PMID 31726037)
- the compound inhibits the reaction [Glycation End Products, Advanced results in increased phosphorylation of MAPT protein] (PMID 36195188)
- the compound inhibits the reaction [triptolide results in decreased expression of NDUFB8 mRNA] (PMID 36436616)
- the compound inhibits the reaction [triptolide results in decreased expression of NDUFB8 protein] (PMID 36436616)
- NRF1 protein affects the reaction [the compound inhibits the reaction [triptolide results in decreased expression of NDUFB8 mRNA]] (PMID 36436616)
- NRF1 protein affects the reaction [the compound inhibits the reaction [triptolide results in decreased expression of NDUFB8 protein]] (PMID 36436616)
- SR18292 inhibits the reaction [the compound inhibits the reaction [triptolide results in decreased expression of NDUFB8 mRNA]] (PMID 36436616)
- the compound inhibits the reaction [[Dietary Fats co-treated with Streptozocin] results in decreased expression of NFE2L2 protein] (PMID 31726037)
- the compound inhibits the reaction [triptolide results in decreased expression of and affects the localization of NRF1 protein] (PMID 36436616)
- the compound inhibits the reaction [triptolide results in decreased expression of NRF1 mRNA] (PMID 36436616)
- NRF1 protein affects the reaction [the compound inhibits the reaction [triptolide results in decreased expression of SDHB mRNA]] (PMID 36436616)
- NRF1 protein affects the reaction [the compound inhibits the reaction [triptolide results in decreased expression of SDHB protein]] (PMID 36436616)
- NRF1 protein affects the reaction [the compound inhibits the reaction [triptolide results in decreased expression of UQCRC2 mRNA]] (PMID 36436616)
- NRF1 protein affects the reaction [the compound inhibits the reaction [triptolide results in decreased expression of UQCRC2 protein]] (PMID 36436616)
- SR18292 inhibits the reaction [the compound inhibits the reaction [triptolide results in decreased expression of NRF1 mRNA]] (PMID 36436616)
- the compound inhibits the reaction [Glycation End Products, Advanced results in decreased expression of PPARGC1A protein] (PMID 36195188)
- the compound inhibits the reaction [triptolide results in increased acetylation of and affects the localization of PPARGC1A protein] (PMID 36436616)
- SR18292 inhibits the reaction [the compound inhibits the reaction [triptolide results in increased acetylation of PPARGC1A protein]] (PMID 36436616)
- the compound inhibits the reaction [[Dietary Fats co-treated with Streptozocin] results in increased expression of RELA protein] (PMID 31726037)
- the compound inhibits the reaction [triptolide results in decreased expression of SDHB mRNA] (PMID 36436616)
- SR18292 inhibits the reaction [the compound inhibits the reaction [triptolide results in decreased expression of SDHB mRNA]] (PMID 36436616)
- SR18292 inhibits the reaction [the compound inhibits the reaction [triptolide results in decreased expression of SDHB protein]] (PMID 36436616)
- the compound inhibits the reaction [triptolide results in decreased expression of SIRT1 protein] (PMID 36436616)
- the compound inhibits the reaction [Glycation End Products, Advanced results in decreased expression of TFAM protein] (PMID 36195188)
- the compound inhibits the reaction [triptolide results in decreased expression of TFAM mRNA] (PMID 36436616)
- the compound inhibits the reaction [triptolide results in decreased expression of TFAM protein] (PMID 36436616)
- the compound inhibits the reaction [[Dietary Fats co-treated with Streptozocin] results in increased expression of TGFB1 protein] (PMID 31726037)
- the compound inhibits the reaction [[Dietary Fats co-treated with Streptozocin] results in increased expression of TNF protein] (PMID 31726037)
- the compound inhibits the reaction [triptolide results in decreased expression of UQCRC2 mRNA] (PMID 36436616)
- the compound inhibits the reaction [triptolide results in decreased expression of UQCRC2 protein] (PMID 36436616)

Effects on cell and tissue processes:
- the compound inhibits the reaction [triptolide results in increased apoptotic process], in Embryo, Mammalian, Heart, Myocytes, Cardiac, Cell Line (PMID 36436616)
- the compound inhibits the reaction [[triptolide affects ATP metabolic process] which results in decreased abundance of Adenosine Triphosphate], in Embryo, Mammalian, Heart, Myocytes, Cardiac, Cell Line (PMID 36436616)
- NRF1 protein affects the reaction [the compound inhibits the reaction [[triptolide affects ATP metabolic process] which results in decreased abundance of Adenosine Triphosphate]], in Embryo, Mammalian, Heart, Myocytes, Cardiac, Cell Line (PMID 36436616)
- SR18292 inhibits the reaction [the compound inhibits the reaction [[triptolide affects ATP metabolic process] which results in decreased abundance of Adenosine Triphosphate]], in Embryo, Mammalian, Heart, Myocytes, Cardiac, Cell Line (PMID 36436616)
- the compound inhibits the reaction [triptolide results in decreased cellular metabolic process], in Embryo, Mammalian, Heart, Myocytes, Cardiac, Cell Line (PMID 36436616)
- the compound inhibits the reaction [triptolide results in decreased cellular respiration], in Embryo, Mammalian, Heart, Myocytes, Cardiac, Cell Line, Mitochondria (PMID 36436616)
- the compound inhibits the reaction [triptolide results in increased cellular respiration], in Embryo, Mammalian, Heart, Myocytes, Cardiac, Cell Line (PMID 36436616)
- the compound inhibits the reaction [[[Dietary Fats co-treated with Streptozocin] affects glomerular basement membrane development] which results in increased collagen fibril organization], in Kidney (PMID 31726037)
- the compound inhibits the reaction [[[Dietary Fats co-treated with Streptozocin] affects glomerular basement membrane development] which results in increased extracellular matrix assembly], in Kidney (PMID 31726037)
- the compound inhibits the reaction [[[Dietary Fats co-treated with Streptozocin] results in increased lipid catabolic process] which results in increased abundance of Malondialdehyde], in Kidney (PMID 31726037)
- the compound inhibits the reaction [[Dietary Fats co-treated with Streptozocin] results in increased lipid droplet formation], in Kidney Tubules, Proximal, Epithelial Cells (PMID 31726037)
- the compound inhibits the reaction [Glycation End Products, Advanced affects metabolic process], in PC12 Cells (PMID 36195188)
- the compound inhibits the reaction [[triptolide affects regulation of mitochondrial membrane potential] which results in increased mitochondrial depolarization], in Embryo, Mammalian, Heart, Myocytes, Cardiac, Cell Line, Mitochondria (PMID 36436616)
- the compound inhibits the reaction [triptolide results in increased mitochondrial depolarization], in Embryo, Mammalian, Heart, Myocytes, Cardiac, Cell Line, Mitochondria (PMID 36436616)
- the compound inhibits the reaction [[triptolide results in decreased mitochondrial DNA replication] which results in decreased mitochondrion], in Embryo, Mammalian, Heart, Myocytes, Cardiac, Cell Line, Mitochondria (PMID 36436616)
- SR18292 inhibits the reaction [the compound inhibits the reaction [[triptolide results in decreased mitochondrial DNA replication] which results in decreased mitochondrion]], in Embryo, Mammalian, Heart, Myocytes, Cardiac, Cell Line, Mitochondria (PMID 36436616)
- the compound inhibits the reaction [[Dietary Fats co-treated with Streptozocin] results in increased mitochondrion organization], in Kidney Tubules, Proximal, Epithelial Cells, Mitochondria (PMID 31726037)
- the compound inhibits the reaction [[triptolide affects NAD metabolic process] which results in decreased abundance of NAD], in Embryo, Mammalian, Heart, Myocytes, Cardiac, Cell Line (PMID 36436616)
- the compound inhibits the reaction [triptolide affects regulation of mitochondrial membrane potential], in Embryo, Mammalian, Heart, Myocytes, Cardiac, Cell Line, Mitochondria (PMID 36436616)
- the compound inhibits the reaction [Glycation End Products, Advanced affects visual learning] (PMID 36195188)

Compound: 7,3'-dihydroxy-4'-methoxyisoflavone (MeSH C121707)
